ion-translocating oxidoreductase complex subunit C
KEGG ortholog K25008
Symbol: rnfC2
EC: 7.-.-.-

Pathways:
  One carbon pool by folate (map00670)
  Carbon fixation pathways in prokaryotes (map00720)
  Metabolic pathways (map01100)
  Microbial metabolism in diverse environments (map01120)
  Carbon metabolism (map01200)

Modules:
  Reductive acetyl-CoA pathway (Wood-Ljungdahl pathway) (M00377)

Cross-references:
  COG: COG4656

References:
  Bertsch J et al. Heterotrimeric NADH-oxidizing methylenetetrahydrofolate reductase from the acetogenic bacterium Acetobacterium woodii. J Bacteriol 197:1681-9 (2015) doi:10.1128/JB.00048-15
